# NH(3)-dependent NAD(+) synthetase (nadE, PA4920); also called Nicotinamide adenine dinucleotide synthetase, NADS, Nitrogen regulatory protein

Organism: Pseudomonas aeruginosa PAO1
General function: Involved in NAD+ synthase (glutamine-hydrolyzing) activity
Specific function: Catalyzes a key step in NAD biosynthesis, transforming deamido-NAD into NAD by a two-step reaction

## Metabolites
Adenosine monophosphate; Adenosine triphosphate; Ammonia; Ammonium; Hydrogen ion; L-Glutamate; L-Glutamine; NAD; Nicotinic acid adenine dinucleotide; Pyrophosphate; Water

## Gene Ontology
Function: adenyl nucleotide binding; adenyl ribonucleotide binding; ATP binding; binding; carbon-nitrogen ligase activity, with glutamine as amido-N-donor; catalytic activity; ligase activity; ligase activity, forming carbon-nitrogen bonds; NAD+ synthase (glutamine-hydrolyzing) activity; nucleoside binding; purine nucleoside binding
Process: cellular metabolic process; coenzyme biosynthetic process; coenzyme metabolic process; cofactor metabolic process; metabolic process; NAD biosynthetic process; nicotinamide nucleotide biosynthetic process; pyridine nucleotide biosynthetic process